Curated chemical-gene interactions, Comparative Toxicogenomics Database
Organism: Danio rerio

Effects on cell and tissue processes:
- the compound affects response to cyanide, in Embryo, Nonmammalian (PMID 29879736)

Compound: Dihydroxyacetone (MeSH D004098)
